Curated chemical-gene interactions, Comparative Toxicogenomics Database (part 12 of 37)
Organism: Rattus norvegicus

- [the compound co-treated with enzacamene co-treated with octylmethoxycinnamate co-treated with butylparaben] affects the expression of CASK mRNA (PMID 25607892)
- [the compound co-treated with enzacamene co-treated with octylmethoxycinnamate co-treated with butylparaben co-treated with Androgen Antagonists co-treated with Acetaminophen] results in decreased expression of CASK mRNA (PMID 25607892)
- [the compound co-treated with Estradiol] results in decreased expression of CASK mRNA (PMID 26496021)
- 18alpha-glycyrrhetinic acid affects the reaction [the compound results in decreased expression of CASP3 protein] (PMID 39722417)
- 18alpha-glycyrrhetinic acid inhibits the reaction [the compound results in increased expression of CASP3] (PMID 35699857)
- Acetylcysteine inhibits the reaction [the compound results in increased cleavage of CASP3 protein] (PMID 30641872)
- [the compound co-treated with 4-nonylphenol] results in increased expression of CASP3 mRNA (PMID 30228064)
- the compound inhibits the reaction [4-nonylphenol results in increased expression of CASP3 protein modified form] (PMID 30228064)
- the compound inhibits the reaction [Genistein results in increased cleavage of CASP3 protein] (PMID 24884420)
- the compound results in increased expression of and results in increased cleavage of CASP3 protein (PMID 25461564, 35567931)
- Curcumin inhibits the reaction [the compound results in increased cleavage of CASP3 protein] (PMID 25963729)
- Fluvastatin inhibits the reaction [the compound results in increased expression of CASP3 protein] (PMID 35465754)
- Fluvastatin promotes the reaction [taxifolin inhibits the reaction [the compound results in increased expression of CASP3 protein]] (PMID 35465754)
- Fulvestrant inhibits the reaction [the compound results in increased activity of CASP3 protein] (PMID 23788033)
- [Genistein co-treated with the compound] results in decreased cleavage of CASP3 protein (PMID 24884420)
- Genistein inhibits the reaction [the compound results in decreased cleavage of CASP3 protein] (PMID 24884420)
- Lycopene inhibits the reaction [the compound results in increased activity of CASP3 protein] (PMID 32153214)
- Melatonin inhibits the reaction [the compound results in increased activity of CASP3 protein] (PMID 25454643)
- NR4A1 protein inhibits the reaction [the compound results in increased cleavage of CASP3 protein] (PMID 33582411)
- Resveratrol inhibits the reaction [the compound analog results in increased expression of CASP3 mRNA] (PMID 33582552)
- taxifolin inhibits the reaction [the compound results in increased expression of CASP3 protein] (PMID 35465754)
- taxifolin promotes the reaction [Fluvastatin inhibits the reaction [the compound results in increased expression of CASP3 protein]] (PMID 35465754)
- 4-nonylphenol affects the reaction [the compound results in increased expression of CASP8 mRNA] (PMID 30228064)
- the compound affects the reaction [4-nonylphenol results in increased expression of CASP8 mRNA] (PMID 30228064)
- Melatonin inhibits the reaction [the compound results in increased activity of CASP8 protein] (PMID 25454643)
- Resveratrol inhibits the reaction [the compound analog results in increased expression of CASP8 mRNA] (PMID 33582552)
- [the compound co-treated with naringin] results in decreased expression of CASP9 protein (PMID 32428650)
- [the compound co-treated with tributyltin] results in increased expression of CASP9 mRNA (PMID 31129395)
- the compound promotes the reaction [Genistein results in increased cleavage of CASP9 protein] (PMID 24884420)
- the compound promotes the reaction [NG-Nitroarginine Methyl Ester results in increased expression of CASP9 protein] (PMID 32428650)
- the compound results in increased expression of and results in increased cleavage of CASP9 protein (PMID 25461564)
- naringin inhibits the reaction [the compound results in increased expression of CASP9 protein] (PMID 32172062, 32428650, 32810514)
- naringin inhibits the reaction [[NG-Nitroarginine Methyl Ester co-treated with the compound] results in increased expression of CASP9 protein] (PMID 32172062, 32428650, 32810514)
- [NG-Nitroarginine Methyl Ester co-treated with the compound co-treated with naringin] results in decreased expression of CASP9 protein (PMID 32428650)
- [NG-Nitroarginine Methyl Ester co-treated with the compound] results in increased expression of CASP9 protein (PMID 32172062, 32428650, 32810514)
- NG-Nitroarginine Methyl Ester inhibits the reaction [the compound results in increased expression of CASP9 protein] (PMID 32428650)
- Resveratrol inhibits the reaction [the compound analog results in increased expression of CASP9 mRNA] (PMID 33582552)
- [the compound co-treated with Estradiol] results in decreased expression of CASQ2 mRNA (PMID 26496021)
- 18alpha-glycyrrhetinic acid inhibits the reaction [the compound results in decreased activity of CAT protein] (PMID 39722417)
- Ascorbic Acid inhibits the reaction [the compound results in decreased activity of CAT protein] (PMID 12767684)
- [the compound co-treated with tributyltin] results in increased expression of CAT mRNA (PMID 31129395)
- the compound promotes the reaction [Dietary Fats results in increased activity of CAT protein] (PMID 24472609)
- the compound promotes the reaction [NG-Nitroarginine Methyl Ester results in decreased activity of CAT protein] (PMID 37718616, 38029875)
- the compound promotes the reaction [NG-Nitroarginine Methyl Ester results in increased activity of CAT protein] (PMID 37718616)
- [boric acid results in increased abundance of Boron] inhibits the reaction [the compound results in decreased activity of CAT protein] (PMID 30997025)
- [Dietary Fats co-treated with the compound] results in decreased activity of CAT protein (PMID 25112833)
- ESR1 protein promotes the reaction [the compound results in increased expression of CAT protein] (PMID 36328215)
- Fluvastatin inhibits the reaction [the compound results in decreased expression of CAT protein] (PMID 35465754)
- Fluvastatin promotes the reaction [taxifolin inhibits the reaction [the compound results in decreased expression of CAT protein]] (PMID 35465754)
- Fulvestrant inhibits the reaction [the compound results in increased expression of CAT protein] (PMID 36328215)
- Glycyrrhetinic Acid inhibits the reaction [the compound results in decreased activity of CAT protein] (PMID 38348715)
- p-coumaric acid inhibits the reaction [the compound results in decreased activity of CAT protein] (PMID 38513920)
- Resveratrol analog inhibits the reaction [the compound results in decreased activity of CAT protein] (PMID 34067838)
- Resveratrol analog inhibits the reaction [the compound results in decreased expression of CAT mRNA] (PMID 34067838)
- Resveratrol inhibits the reaction [the compound results in increased expression of CAT protein] (PMID 37570835)
- [Sodium Selenite co-treated with alpha-Tocopherol] inhibits the reaction [the compound results in decreased activity of CAT protein] (PMID 30057697)
- [Sodium Selenite results in increased abundance of Selenium] inhibits the reaction [the compound results in decreased activity of CAT protein] (PMID 30526071)
- [Streptozocin co-treated with the compound] results in decreased expression of CAT protein (PMID 35187753)
- taxifolin inhibits the reaction [the compound results in decreased expression of CAT protein] (PMID 35465754)
- taxifolin promotes the reaction [Fluvastatin inhibits the reaction [the compound results in decreased expression of CAT protein]] (PMID 35465754)
- Thioctic Acid inhibits the reaction [the compound results in decreased activity of CAT protein] (PMID 22623521)
- [the compound co-treated with Estradiol] results in increased expression of CATSPERG1 mRNA (PMID 26496021)
- the compound inhibits the reaction [SIRT1 protein binds to CAV1 protein] (PMID 28067316)
- the compound promotes the reaction [ESR2 protein binds to CAV1 protein] (PMID 28067316)
- [Estradiol co-treated with the compound] results in decreased expression of CAV1 mRNA (PMID 35700937)
- [Fructose co-treated with the compound] results in increased expression of CAVIN3 protein (PMID 26930160)
- [the compound co-treated with Genistein] results in increased methylation of CBFA2T2 gene (PMID 28505145)
- [the compound co-treated with Genistein] results in increased methylation of CBFB gene (PMID 28505145)
- [the compound co-treated with tributyltin] results in decreased expression of CBLN1 mRNA (PMID 31129395)
- [the compound co-treated with Diethylhexyl Phthalate co-treated with Dibutyl Phthalate] affects the methylation of CBLN4 promoter (PMID 23359474)
- [the compound co-treated with Genistein] results in increased methylation of CBP gene (PMID 28505145)
- [the compound co-treated with Estradiol] results in increased expression of CBR1 mRNA (PMID 26496021)
- [the compound co-treated with Testosterone] results in increased expression of CBR1 mRNA (PMID 26496021)
- [the compound co-treated with bisphenol F co-treated with bisphenol S] results in decreased expression of CBX3 mRNA (PMID 36041667)
- [the compound co-treated with bisphenol F co-treated with bisphenol S] results in decreased expression of CBX6 mRNA (PMID 36041667)
- [the compound co-treated with bisphenol F co-treated with bisphenol S] results in decreased expression of CBX7 mRNA (PMID 36041667)
- [the compound co-treated with Butter] affects the expression of CBY2 mRNA (PMID 28487351)
- [the compound co-treated with bisphenol F co-treated with bisphenol S] results in increased expression of CCDC124 mRNA (PMID 36041667)
- [the compound co-treated with bisphenol F co-treated with bisphenol S] results in decreased expression of CCDC152 mRNA (PMID 36041667)
- [the compound co-treated with bisphenol F co-treated with bisphenol S] results in decreased expression of CCDC153 mRNA (PMID 36041667)
- [the compound co-treated with Estradiol] results in increased expression of CCDC153 mRNA (PMID 26496021)
- [the compound co-treated with tributyltin] results in decreased expression of CCDC159 mRNA (PMID 31129395)
- [the compound co-treated with Testosterone] results in increased expression of CCDC167 mRNA (PMID 26496021)
- [the compound co-treated with Diethylhexyl Phthalate co-treated with Dibutyl Phthalate] affects the methylation of CCDC17 promoter (PMID 23359474)
- [the compound co-treated with bisphenol F co-treated with bisphenol S] results in increased expression of CCDC18 mRNA (PMID 36041667)
- [the compound co-treated with Estradiol] results in increased expression of CCDC182 mRNA (PMID 26496021)
- [the compound co-treated with bisphenol F co-treated with bisphenol S] results in increased expression of CCDC34 mRNA (PMID 36041667)
- [the compound co-treated with Estradiol] results in increased expression of CCDC34 mRNA (PMID 26496021)
- [the compound co-treated with bisphenol F co-treated with bisphenol S] results in increased expression of CCDC57 mRNA (PMID 36041667)
- [the compound co-treated with Testosterone] results in decreased expression of CCDC89 mRNA (PMID 26496021)
- [the compound co-treated with bisphenol F co-treated with bisphenol S] results in increased expression of CCDC92 mRNA (PMID 36041667)
- [the compound co-treated with Estradiol] results in increased expression of CCL19 mRNA (PMID 26496021)
- [the compound co-treated with bisphenol F co-treated with bisphenol S] results in decreased expression of CCL24 mRNA (PMID 36041667)
- [the compound co-treated with Estradiol] results in increased expression of CCL25 mRNA (PMID 26496021)
- [the compound co-treated with bisphenol F co-treated with bisphenol S] results in decreased expression of CCM2 mRNA (PMID 36041667)
- [the compound co-treated with Estradiol] results in increased expression of CCN3 mRNA (PMID 26496021)
- the compound inhibits the reaction [3-(3-chloro-4-hydroxyphenylamino)-4-(4-nitrophenyl)-1H-pyrrole-2,5-dione results in increased expression of CCND1 mRNA] (PMID 25381574)
- the compound inhibits the reaction [WNT3A protein results in increased expression of CCND1 mRNA] (PMID 25381574)
- Curcumin inhibits the reaction [the compound results in decreased expression of CCND1 mRNA] (PMID 25963729)
- [DKK1 protein co-treated with the compound] results in decreased expression of CCND1 mRNA (PMID 25381574)
- [the compound co-treated with bisphenol F co-treated with bisphenol S] results in decreased expression of CCND3 mRNA (PMID 36041667)
- [the compound co-treated with Testosterone] results in decreased expression of CCNG2 mRNA (PMID 26496021)
- [the compound co-treated with Genistein] results in decreased methylation of CCNK gene (PMID 28505145)
- [the compound co-treated with Testosterone] results in increased expression of CCNT2 mRNA (PMID 26496021)
- [the compound co-treated with bisphenol F co-treated with bisphenol S] results in increased expression of CCNY mRNA (PMID 36041667)
- [the compound co-treated with tributyltin] results in decreased expression of CCR1 mRNA (PMID 31129395)
- [the compound co-treated with bisphenol F co-treated with bisphenol S] results in decreased expression of CCR9 mRNA (PMID 36041667)
- [the compound co-treated with Butter] affects the expression of CCR9 mRNA (PMID 28487351)
- [the compound co-treated with bisphenol F co-treated with bisphenol S] results in increased expression of CCS mRNA (PMID 36041667)
- [the compound co-treated with Estradiol] results in increased expression of CCSER1 mRNA (PMID 26496021)
- [the compound co-treated with bisphenol F co-treated with bisphenol S] results in increased expression of CCT3 mRNA (PMID 36041667)
- [the compound co-treated with Estradiol] results in decreased expression of CCT6A mRNA (PMID 26496021)
- [the compound co-treated with Estradiol] results in increased expression of CCT6A-PS2 mRNA (PMID 26496021)
- [the compound co-treated with Testosterone] results in increased expression of CCT6A-PS2 mRNA (PMID 26496021)
- [the compound co-treated with Testosterone] results in increased expression of CCT7 mRNA (PMID 26496021)
- [the compound co-treated with tributyltin] results in increased expression of CCT7 mRNA (PMID 31129395)
- [the compound co-treated with bisphenol F co-treated with bisphenol S] results in decreased expression of CD14 mRNA (PMID 36041667)
- [the compound co-treated with Testosterone] results in decreased expression of CD163L1 mRNA (PMID 26496021)
- [the compound co-treated with tributyltin] results in decreased expression of CD22 mRNA (PMID 31129395)
- [the compound co-treated with bisphenol F co-treated with bisphenol S] results in decreased expression of CD247 mRNA (PMID 36041667)
- [the compound co-treated with Diethylhexyl Phthalate co-treated with Dibutyl Phthalate] affects the methylation of CD276 promoter (PMID 23359474)
- [the compound co-treated with Estradiol] results in decreased expression of CD2BP2 mRNA (PMID 26496021)
- [the compound co-treated with Testosterone] results in increased expression of CD320 mRNA (PMID 26496021)
- [Dietary Fats co-treated with the compound] results in increased expression of CD36 mRNA (PMID 25112833)
- [the compound co-treated with bisphenol F co-treated with bisphenol S] results in decreased expression of CD38 mRNA (PMID 36041667)
- [the compound co-treated with enzacamene co-treated with octylmethoxycinnamate co-treated with butylparaben co-treated with Androgen Antagonists co-treated with Acetaminophen] results in decreased expression of CD44 mRNA (PMID 25607892)
- [the compound co-treated with enzacamene co-treated with octylmethoxycinnamate co-treated with butylparaben] results in decreased expression of CD44 mRNA (PMID 25607892)
- [the compound co-treated with bisphenol F co-treated with bisphenol S] results in increased expression of CD47 mRNA (PMID 36041667)
- [the compound co-treated with Testosterone] results in increased expression of CD52 mRNA (PMID 26496021)
- [the compound co-treated with Testosterone] results in increased expression of CD59 mRNA (PMID 26496021)
- lithospermate B inhibits the reaction [the compound results in increased expression of CD68 protein] (PMID 34165232)
- [the compound co-treated with bisphenol F co-treated with bisphenol S] results in increased expression of CD81 mRNA (PMID 36041667)
- [the compound co-treated with bisphenol F co-treated with bisphenol S] results in increased expression of CD86 mRNA (PMID 36041667)
- [the compound co-treated with Testosterone] results in increased expression of CD93 mRNA (PMID 26496021)
- [the compound co-treated with Estradiol] results in increased expression of CDC14A mRNA (PMID 26496021)
- [the compound co-treated with tributyltin] results in decreased expression of CDC14A mRNA (PMID 31129395)
- [the compound co-treated with bisphenol F co-treated with bisphenol S] results in decreased expression of CDC14B mRNA (PMID 36041667)
- [the compound co-treated with Estradiol] results in decreased expression of CDC14B mRNA (PMID 26496021)
- [the compound co-treated with bisphenol F co-treated with bisphenol S] results in decreased expression of CDC23 mRNA (PMID 36041667)
- [the compound co-treated with Testosterone] results in increased expression of CDC27 mRNA (PMID 26496021)
- [the compound co-treated with bisphenol F co-treated with bisphenol S] results in decreased expression of CDC34 mRNA (PMID 36041667)
- [the compound co-treated with bisphenol F co-treated with bisphenol S] results in decreased expression of CDC37 mRNA (PMID 36041667)
- [the compound co-treated with bisphenol F co-treated with bisphenol S] results in increased expression of CDC42 mRNA (PMID 36041667)
- [the compound co-treated with bisphenol F co-treated with bisphenol S] results in decreased expression of CDC42BPB mRNA (PMID 36041667)
- [the compound co-treated with Testosterone] results in decreased expression of CDC42EP3 mRNA (PMID 26496021)
- [the compound co-treated with bisphenol F co-treated with bisphenol S] results in increased expression of CDC42EP4 mRNA (PMID 36041667)
- [the compound co-treated with Estradiol] results in increased expression of CDC7 mRNA (PMID 26496021)
- [the compound co-treated with Estradiol] results in increased expression of CDCA2 mRNA (PMID 26496021)
- [the compound co-treated with tributyltin] results in increased expression of CDCA3 mRNA (PMID 31129395)
- [the compound co-treated with Diethylhexyl Phthalate co-treated with Dibutyl Phthalate] affects the methylation of CDH11 promoter (PMID 23359474)
- [the compound co-treated with bisphenol F co-treated with bisphenol S] results in decreased expression of CDH18 mRNA (PMID 36041667)
- the compound results in decreased expression of and affects the localization of CDH2 protein (PMID 19497385)
- [the compound co-treated with Estradiol] results in decreased expression of CDH7 mRNA (PMID 26496021)
- [the compound co-treated with Diethylhexyl Phthalate co-treated with Dibutyl Phthalate] affects the methylation of CDH8 promoter (PMID 23359474)
- [the compound co-treated with bisphenol F co-treated with bisphenol S] results in decreased expression of CDH9 mRNA (PMID 36041667)
- [the compound co-treated with bisphenol F co-treated with bisphenol S] results in decreased expression of CDK11B mRNA (PMID 36041667)
- [the compound co-treated with tributyltin] results in increased expression of CDK13 mRNA (PMID 31129395)
- [the compound co-treated with Estradiol] results in decreased expression of CDK18 mRNA (PMID 26496021)
- [the compound co-treated with bisphenol F co-treated with bisphenol S] results in increased expression of CDK4 mRNA (PMID 36041667)
- [the compound co-treated with bisphenol F co-treated with bisphenol S] results in decreased expression of CDK5 mRNA (PMID 36041667)
- [the compound co-treated with bisphenol F co-treated with bisphenol S] results in increased expression of CDK5RAP1 mRNA (PMID 36041667)
- [the compound co-treated with Estradiol] results in decreased expression of CDK6 mRNA (PMID 26496021)
- [the compound co-treated with Testosterone] results in increased expression of CDK6 mRNA (PMID 26496021)
- [the compound co-treated with Testosterone] results in decreased expression of CDK8 mRNA (PMID 26496021)
- [the compound co-treated with bisphenol F co-treated with bisphenol S] results in decreased expression of CDKL1 mRNA (PMID 36041667)
- [the compound co-treated with bisphenol F co-treated with bisphenol S] results in increased expression of CDKN1A mRNA (PMID 36041667)
- [the compound co-treated with Estradiol] results in increased expression of CDKN1A mRNA (PMID 26496021)
- Genistein inhibits the reaction [the compound results in decreased expression of CDKN1A protein] (PMID 24884420)
- Genistein inhibits the reaction [the compound results in increased expression of CDKN1A protein] (PMID 24884420)
- [the compound co-treated with bisphenol F co-treated with bisphenol S] results in increased expression of CDKN1B mRNA (PMID 36041667)
- [the compound co-treated with tributyltin] results in increased expression of CDKN1B mRNA (PMID 31129395)
- [the compound co-treated with Estradiol] results in increased expression of CDKN2C mRNA (PMID 26496021)
- [the compound co-treated with bisphenol F co-treated with bisphenol S] results in decreased expression of CDR2L mRNA (PMID 36041667)
- [the compound co-treated with bisphenol F co-treated with bisphenol S] results in decreased expression of CDV3 mRNA (PMID 36041667)
- [the compound co-treated with Estradiol] results in increased expression of CEACAM15 mRNA (PMID 26496021)
- lithospermate B inhibits the reaction [the compound results in increased expression of CEBPA mRNA] (PMID 34165232)
- the compound inhibits the reaction [CEBPB protein binds to CPT1A promoter] (PMID 25748669)
- [the compound co-treated with bisphenol F co-treated with bisphenol S] results in increased expression of CENATAC mRNA (PMID 36041667)
- [the compound co-treated with bisphenol F co-treated with bisphenol S] results in increased expression of CENPV mRNA (PMID 36041667)
- [the compound co-treated with Estradiol] results in increased expression of CENPV mRNA (PMID 26496021)
- [the compound co-treated with Testosterone] results in increased expression of CENPV mRNA (PMID 26496021)
- [the compound co-treated with bisphenol F co-treated with bisphenol S] results in decreased expression of CEP131 mRNA (PMID 36041667)
- [the compound co-treated with Testosterone] results in decreased expression of CEP152 mRNA (PMID 26496021)
- [the compound co-treated with Diethylhexyl Phthalate co-treated with Dibutyl Phthalate] affects the methylation of CEP55 promoter (PMID 23359474)
- [the compound co-treated with tributyltin] results in increased expression of CEP76 mRNA (PMID 31129395)
- [the compound co-treated with Diethylhexyl Phthalate co-treated with Dibutyl Phthalate] affects the methylation of CEP85 promoter (PMID 23359474)
- [the compound co-treated with Estradiol] results in decreased expression of CEP85 mRNA (PMID 26496021)
- [the compound co-treated with bisphenol F co-treated with bisphenol S] results in decreased expression of CERS3 mRNA (PMID 36041667)
- [the compound co-treated with bisphenol F co-treated with bisphenol S] results in decreased expression of CERS4 mRNA (PMID 36041667)
- [the compound co-treated with bisphenol F co-treated with bisphenol S] results in decreased expression of CERS5 mRNA (PMID 36041667)
- [the compound co-treated with bisphenol F co-treated with bisphenol S] results in decreased expression of CERT1 mRNA (PMID 36041667)
- [the compound co-treated with Genistein] results in increased methylation of CES4A gene (PMID 28505145)
- [the compound co-treated with Estradiol] results in decreased expression of CETN3 mRNA (PMID 26496021)
- [the compound co-treated with Testosterone] results in decreased expression of CETN3 mRNA (PMID 26496021)
- [the compound co-treated with bisphenol F co-treated with bisphenol S] results in decreased expression of CFAP276 mRNA (PMID 36041667)
- [the compound co-treated with bisphenol F co-treated with bisphenol S] results in decreased expression of CFAP36 mRNA (PMID 36041667)
- [the compound co-treated with bisphenol F co-treated with bisphenol S] results in decreased expression of CFAP418 mRNA (PMID 36041667)
- [the compound co-treated with tributyltin] results in increased expression of CFAP53 mRNA (PMID 31129395)
- [the compound co-treated with bisphenol F co-treated with bisphenol S] results in increased expression of CFAP91 mRNA (PMID 36041667)
- [the compound co-treated with bisphenol F co-treated with bisphenol S] results in increased expression of CFL1 mRNA (PMID 36041667)
- [the compound co-treated with bisphenol F co-treated with bisphenol S] results in decreased expression of CFLAR mRNA (PMID 36041667)
- [the compound co-treated with Estradiol] results in increased expression of CFTR mRNA (PMID 26496021)
- [the compound co-treated with Testosterone] results in decreased expression of CFTR mRNA (PMID 26496021)
- [the compound co-treated with Estradiol] results in increased expression of CGM4 mRNA (PMID 26496021)
- [the compound co-treated with bisphenol F co-treated with bisphenol S] results in increased expression of CHADL mRNA (PMID 36041667)
- [the compound co-treated with bisphenol F co-treated with bisphenol S] results in decreased expression of CHD4 mRNA (PMID 36041667)
- [the compound co-treated with bisphenol F co-treated with bisphenol S] results in decreased expression of CHD5 mRNA (PMID 36041667)
- [the compound co-treated with tributyltin] results in increased expression of CHD9 mRNA (PMID 31129395)
- [the compound co-treated with Testosterone] results in increased expression of CHEK1 mRNA (PMID 26496021)
- [the compound co-treated with bisphenol F co-treated with bisphenol S] results in increased expression of CHEK2 mRNA (PMID 36041667)
- Fulvestrant inhibits the reaction [the compound results in increased phosphorylation of CHEK2 protein] (PMID 23788033)
- [the compound co-treated with Testosterone] results in increased expression of CHID1 mRNA (PMID 26496021)
- [the compound co-treated with bisphenol F co-treated with bisphenol S] results in increased expression of CHL1 mRNA (PMID 36041667)
- [the compound co-treated with Testosterone] results in increased expression of CHM mRNA (PMID 26496021)
- [the compound co-treated with bisphenol F co-treated with bisphenol S] results in decreased expression of CHMP1A mRNA (PMID 36041667)
- [the compound co-treated with bisphenol F co-treated with bisphenol S] results in increased expression of CHMP2A mRNA (PMID 36041667)
- [the compound co-treated with Estradiol] results in increased expression of CHMP2B mRNA (PMID 26496021)
- [the compound co-treated with bisphenol F co-treated with bisphenol S] results in decreased expression of CHMP3 mRNA (PMID 36041667)
- [the compound co-treated with bisphenol F co-treated with bisphenol S] results in decreased expression of CHMP4B mRNA (PMID 36041667)
- [the compound co-treated with bisphenol F co-treated with bisphenol S] results in decreased expression of CHMP4BL1 mRNA (PMID 36041667)
- [the compound co-treated with bisphenol F co-treated with bisphenol S] results in increased expression of CHN1 mRNA (PMID 36041667)
- [the compound co-treated with Estradiol] results in increased expression of CHODL mRNA (PMID 26496021)
- [the compound co-treated with enzacamene co-treated with octylmethoxycinnamate co-treated with butylparaben] affects the expression of CHRDL1 mRNA (PMID 25607892)
- [the compound co-treated with bisphenol F co-treated with bisphenol S] results in decreased expression of CHRDL2 mRNA (PMID 36041667)
- [the compound co-treated with Testosterone] results in decreased expression of CHRM2 mRNA (PMID 26496021)
- [the compound co-treated with Genistein] results in increased methylation of CHRM3 gene (PMID 28505145)
- the compound promotes the reaction [CHRNA4 protein binds to METTL3 protein] (PMID 37495067)
- the compound results in decreased expression of and results in increased methylation of CHRNA4 mRNA (PMID 37495067)
- METTL3 protein promotes the reaction [the compound results in decreased expression of CHRNA4 protein] (PMID 37495067)
- [the compound co-treated with bisphenol F co-treated with bisphenol S] results in decreased expression of CHRNA7 mRNA (PMID 36041667)
- [the compound co-treated with Estradiol] results in increased expression of CHRNA7 mRNA (PMID 26496021)
- [the compound co-treated with Testosterone] results in increased expression of CHRNA7 mRNA (PMID 26496021)
- [the compound co-treated with Genistein] results in increased methylation of CHRNB2 gene (PMID 28505145)
- [the compound co-treated with bisphenol F co-treated with bisphenol S] results in increased expression of CHST1 mRNA (PMID 36041667)
- [the compound co-treated with bisphenol F co-treated with bisphenol S] results in increased expression of CHST12 mRNA (PMID 36041667)
- [the compound co-treated with Genistein] results in decreased methylation of CHST12 gene (PMID 28505145)
- [the compound co-treated with Estradiol] results in decreased expression of CHST9 mRNA (PMID 26496021)
- [the compound co-treated with Genistein] results in decreased methylation of CHST9 gene (PMID 28505145)
- [the compound co-treated with Testosterone] results in increased expression of CIB1 mRNA (PMID 26496021)
- [the compound co-treated with tributyltin] results in increased expression of CIBAR1 mRNA (PMID 31129395)
- [the compound co-treated with Estradiol] results in decreased expression of CIDEA mRNA (PMID 26496021)
- [the compound co-treated with bisphenol F co-treated with bisphenol S] results in decreased expression of CIDEB mRNA (PMID 36041667)
- [the compound co-treated with Genistein] results in increased methylation of CILP2 gene (PMID 28505145)
- [the compound co-treated with bisphenol F co-treated with bisphenol S] results in decreased expression of CIMIP2A mRNA (PMID 36041667)

Compound: bisphenol A (MeSH C006780)
